Ortholog: histidine permease
KEGG ortholog K16236
Symbol: hutM

[Functional classification]
* KEGG Orthology (KO) > Brite Hierarchies > Protein families: signaling and cellular processes > Transporters
* Transporters > Other transporters > Electrochemical potential-driven transporters

[Genes in model organisms]
* Bacillus subtilis subsp. subtilis 168: hutM

[Cross-references]
* COG: COG0833
* TC: 2.A.3.1

[References]
* Yoshida K et al. Cloning and sequencing of a 29 kb region of the Bacillus subtilis genome containing the hut and wapA loci. Microbiology 141 ( Pt 2):337-43 (1995) PMID:7704263
